Deoxycholic Acid (part 9 of 11)
Homo sapiens, Comparative Toxicogenomics Database, MeSH D003840

- [6-hydroxy-5-((p- sulfophenyl)azo)-2-naphthalenesulfonic acid disodium salt co-treated with Glycochenodeoxycholic Acid co-treated with Deoxycholic Acid co-treated with Chenodeoxycholic Acid co-treated with Glycodeoxycholic Acid co-treated with Glycocholic Acid] results in increased expression of PNLIPRP3 mRNA (PMID 34589561)
- [Tartrazine co-treated with Glycochenodeoxycholic Acid co-treated with Deoxycholic Acid co-treated with Chenodeoxycholic Acid co-treated with Glycodeoxycholic Acid co-treated with Glycocholic Acid] results in increased expression of PNLIPRP3 mRNA (PMID 34589561)
- [Glycochenodeoxycholic Acid co-treated with Deoxycholic Acid co-treated with Chenodeoxycholic Acid co-treated with Glycodeoxycholic Acid co-treated with Glycocholic Acid co-treated with 6-hydroxy-5-((p- sulfophenyl)azo)-2-naphthalenesulfonic acid disodium salt] results in increased expression of PPARA mRNA (PMID 33819548)
- [Glycochenodeoxycholic Acid co-treated with Deoxycholic Acid co-treated with Chenodeoxycholic Acid co-treated with Glycodeoxycholic Acid co-treated with Glycocholic Acid co-treated with Atazanavir Sulfate] results in decreased expression of PPARA mRNA (PMID 33819548)
- [Glycochenodeoxycholic Acid co-treated with Deoxycholic Acid co-treated with Chenodeoxycholic Acid co-treated with Glycodeoxycholic Acid co-treated with Glycocholic Acid co-treated with Cyclosporine] results in decreased expression of PPARA mRNA (PMID 33819548)
- [Glycochenodeoxycholic Acid co-treated with Deoxycholic Acid co-treated with Chenodeoxycholic Acid co-treated with Glycodeoxycholic Acid co-treated with Glycocholic Acid co-treated with nefazodone] results in decreased expression of PPARA mRNA (PMID 33819548)
- [Acetaminophen co-treated with Glycochenodeoxycholic Acid co-treated with Deoxycholic Acid co-treated with Chenodeoxycholic Acid co-treated with Glycodeoxycholic Acid co-treated with Glycocholic Acid] results in increased expression of PPM1L mRNA (PMID 34589561)
- [Glycochenodeoxycholic Acid co-treated with Deoxycholic Acid co-treated with Chenodeoxycholic Acid co-treated with Glycodeoxycholic Acid co-treated with Glycocholic Acid] results in decreased expression of PPP1R1A mRNA (PMID 34589561)
- [Triclosan co-treated with Glycochenodeoxycholic Acid co-treated with Deoxycholic Acid co-treated with Chenodeoxycholic Acid co-treated with Glycodeoxycholic Acid co-treated with Glycocholic Acid] results in decreased expression of PPP1R1A mRNA (PMID 34589561)
- [Glycochenodeoxycholic Acid co-treated with Deoxycholic Acid co-treated with Chenodeoxycholic Acid co-treated with Glycodeoxycholic Acid co-treated with Glycocholic Acid co-treated with Acetaminophen] results in increased expression of PPP1R3C mRNA (PMID 33819548)
- [Glycochenodeoxycholic Acid co-treated with Deoxycholic Acid co-treated with Chenodeoxycholic Acid co-treated with Glycodeoxycholic Acid co-treated with Glycocholic Acid co-treated with Atazanavir Sulfate] results in decreased expression of PPP1R3C mRNA (PMID 33819548)
- [Glycochenodeoxycholic Acid co-treated with Deoxycholic Acid co-treated with Chenodeoxycholic Acid co-treated with Glycodeoxycholic Acid co-treated with Glycocholic Acid co-treated with Cyclosporine] results in decreased expression of PPP1R3C mRNA (PMID 33819548)
- [Glycochenodeoxycholic Acid co-treated with Deoxycholic Acid co-treated with Chenodeoxycholic Acid co-treated with Glycodeoxycholic Acid co-treated with Glycocholic Acid co-treated with nefazodone] results in decreased expression of PPP1R3C mRNA (PMID 33819548)
- [Glycochenodeoxycholic Acid co-treated with Deoxycholic Acid co-treated with Chenodeoxycholic Acid co-treated with Glycodeoxycholic Acid co-treated with Glycocholic Acid co-treated with Tartrazine] results in decreased expression of PPP1R3C mRNA (PMID 33819548)
- PRDX2 protein results in decreased susceptibility to Deoxycholic Acid (PMID 12507930)
- PRDX4 protein results in decreased susceptibility to Deoxycholic Acid (PMID 12507930)
- PRKAB1 protein results in decreased susceptibility to Deoxycholic Acid (PMID 12507930)
- [6-hydroxy-5-((p- sulfophenyl)azo)-2-naphthalenesulfonic acid disodium salt co-treated with Glycochenodeoxycholic Acid co-treated with Deoxycholic Acid co-treated with Chenodeoxycholic Acid co-treated with Glycodeoxycholic Acid co-treated with Glycocholic Acid] results in decreased expression of PRKAR2B mRNA (PMID 34589561)
- Aspirin inhibits the reaction [Deoxycholic Acid results in increased expression of PRKCB protein] (PMID 17644113)
- benzyloxycarbonyl-isoleucyl-glutamyl(O-tert-butyl)-alanyl-leucinal inhibits the reaction [Deoxycholic Acid results in increased expression of PRKCB protein] (PMID 17644113)
- benzyloxycarbonylleucyl-leucyl-leucine aldehyde inhibits the reaction [Deoxycholic Acid results in increased expression of PRKCB protein] (PMID 17644113)
- lactacystin inhibits the reaction [Deoxycholic Acid results in increased expression of PRKCB protein] (PMID 17644113)
- Aspirin inhibits the reaction [Deoxycholic Acid results in increased cleavage of PRKCE protein] (PMID 17644113)
- PRKCZ protein results in decreased susceptibility to Deoxycholic Acid (PMID 12507930)
- [Glycochenodeoxycholic Acid co-treated with Deoxycholic Acid co-treated with Chenodeoxycholic Acid co-treated with Glycodeoxycholic Acid co-treated with Glycocholic Acid co-treated with 6-hydroxy-5-((p- sulfophenyl)azo)-2-naphthalenesulfonic acid disodium salt] results in increased expression of PRKD3 mRNA (PMID 33819548)
- [Glycochenodeoxycholic Acid co-treated with Deoxycholic Acid co-treated with Chenodeoxycholic Acid co-treated with Glycodeoxycholic Acid co-treated with Glycocholic Acid co-treated with Acetaminophen] results in increased expression of PRKD3 mRNA (PMID 33819548)
- [Glycochenodeoxycholic Acid co-treated with Deoxycholic Acid co-treated with Chenodeoxycholic Acid co-treated with Glycodeoxycholic Acid co-treated with Glycocholic Acid co-treated with Tartrazine] results in increased expression of PRKD3 mRNA (PMID 33819548)
- [Glycochenodeoxycholic Acid co-treated with Deoxycholic Acid co-treated with Chenodeoxycholic Acid co-treated with Glycodeoxycholic Acid co-treated with Glycocholic Acid co-treated with Triclosan] results in increased expression of PRKD3 mRNA (PMID 33819548)
- [Glycochenodeoxycholic Acid co-treated with Deoxycholic Acid co-treated with Chenodeoxycholic Acid co-treated with Glycodeoxycholic Acid co-treated with Glycocholic Acid] results in increased expression of PTGFR mRNA (PMID 34589561)
- [SLCO1B3 protein results in increased transport of Deoxycholic Acid] which results in increased expression of PTGS2 mRNA (PMID 18648741)
- [Tartrazine co-treated with Glycochenodeoxycholic Acid co-treated with Deoxycholic Acid co-treated with Chenodeoxycholic Acid co-treated with Glycodeoxycholic Acid co-treated with Glycocholic Acid] results in increased expression of PTGS2 mRNA (PMID 34589561)
- Ursodeoxycholic Acid inhibits the reaction [Deoxycholic Acid results in increased expression of PTGS2] (PMID 18444174)
- [Acetaminophen co-treated with Glycochenodeoxycholic Acid co-treated with Deoxycholic Acid co-treated with Chenodeoxycholic Acid co-treated with Glycodeoxycholic Acid co-treated with Glycocholic Acid] results in increased expression of PTX3 mRNA (PMID 34589561)
- [Tartrazine co-treated with Glycochenodeoxycholic Acid co-treated with Deoxycholic Acid co-treated with Chenodeoxycholic Acid co-treated with Glycodeoxycholic Acid co-treated with Glycocholic Acid] results in increased expression of PTX3 mRNA (PMID 34589561)
- [6-hydroxy-5-((p- sulfophenyl)azo)-2-naphthalenesulfonic acid disodium salt co-treated with Glycochenodeoxycholic Acid co-treated with Deoxycholic Acid co-treated with Chenodeoxycholic Acid co-treated with Glycodeoxycholic Acid co-treated with Glycocholic Acid] results in increased expression of QPCT mRNA (PMID 34589561)
- [Acetaminophen co-treated with Glycochenodeoxycholic Acid co-treated with Deoxycholic Acid co-treated with Chenodeoxycholic Acid co-treated with Glycodeoxycholic Acid co-treated with Glycocholic Acid] results in increased expression of QPCT mRNA (PMID 34589561)
- Deoxycholic Acid results in increased phosphorylation of and results in increased activity of RAF1 protein (PMID 14747693)
- Ursodeoxycholic Acid inhibits the reaction [Deoxycholic Acid results in increased phosphorylation of and results in increased activity of RAF1 protein] (PMID 14747693)
- [Atazanavir Sulfate co-treated with Glycochenodeoxycholic Acid co-treated with Deoxycholic Acid co-treated with Chenodeoxycholic Acid co-treated with Glycodeoxycholic Acid co-treated with Glycocholic Acid] results in increased expression of RALA mRNA (PMID 32152650)
- [Cyclosporine co-treated with Glycochenodeoxycholic Acid co-treated with Deoxycholic Acid co-treated with Chenodeoxycholic Acid co-treated with Glycodeoxycholic Acid co-treated with Glycocholic Acid] results in increased expression of RALA mRNA (PMID 32152650)
- [nefazodone co-treated with Glycochenodeoxycholic Acid co-treated with Deoxycholic Acid co-treated with Chenodeoxycholic Acid co-treated with Glycodeoxycholic Acid co-treated with Glycocholic Acid] results in increased expression of RALA mRNA (PMID 32152650)
- [Cyclosporine co-treated with Glycochenodeoxycholic Acid co-treated with Deoxycholic Acid co-treated with Chenodeoxycholic Acid co-treated with Glycodeoxycholic Acid co-treated with Glycocholic Acid] results in decreased expression of RAP1A mRNA (PMID 32152650)
- [nefazodone co-treated with Glycochenodeoxycholic Acid co-treated with Deoxycholic Acid co-treated with Chenodeoxycholic Acid co-treated with Glycodeoxycholic Acid co-treated with Glycocholic Acid] results in decreased expression of RAP1A mRNA (PMID 32152650)
- [Glycochenodeoxycholic Acid co-treated with Deoxycholic Acid co-treated with Chenodeoxycholic Acid co-treated with Glycodeoxycholic Acid co-treated with Glycocholic Acid co-treated with 6-hydroxy-5-((p- sulfophenyl)azo)-2-naphthalenesulfonic acid disodium salt] results in increased expression of RARA mRNA (PMID 33819548)
- [Glycochenodeoxycholic Acid co-treated with Deoxycholic Acid co-treated with Chenodeoxycholic Acid co-treated with Glycodeoxycholic Acid co-treated with Glycocholic Acid co-treated with Tartrazine] results in increased expression of RARA mRNA (PMID 33819548)
- [Glycochenodeoxycholic Acid co-treated with Deoxycholic Acid co-treated with Chenodeoxycholic Acid co-treated with Glycodeoxycholic Acid co-treated with Glycocholic Acid] results in increased expression of RARA mRNA (PMID 33819548)
- [Glycochenodeoxycholic Acid co-treated with Deoxycholic Acid co-treated with Chenodeoxycholic Acid co-treated with Glycodeoxycholic Acid co-treated with Glycocholic Acid co-treated with 6-hydroxy-5-((p- sulfophenyl)azo)-2-naphthalenesulfonic acid disodium salt] results in increased expression of RASD1 mRNA (PMID 33819548)
- [Glycochenodeoxycholic Acid co-treated with Deoxycholic Acid co-treated with Chenodeoxycholic Acid co-treated with Glycodeoxycholic Acid co-treated with Glycocholic Acid co-treated with Acetaminophen] results in increased expression of RASD1 mRNA (PMID 33819548)
- [Glycochenodeoxycholic Acid co-treated with Deoxycholic Acid co-treated with Chenodeoxycholic Acid co-treated with Glycodeoxycholic Acid co-treated with Glycocholic Acid co-treated with Tartrazine] results in increased expression of RASD1 mRNA (PMID 33819548)
- [6-hydroxy-5-((p- sulfophenyl)azo)-2-naphthalenesulfonic acid disodium salt co-treated with Glycochenodeoxycholic Acid co-treated with Deoxycholic Acid co-treated with Chenodeoxycholic Acid co-treated with Glycodeoxycholic Acid co-treated with Glycocholic Acid] results in increased expression of RASGRP1 mRNA (PMID 34589561)
- [Glycochenodeoxycholic Acid co-treated with Deoxycholic Acid co-treated with Chenodeoxycholic Acid co-treated with Glycodeoxycholic Acid co-treated with Glycocholic Acid co-treated with 6-hydroxy-5-((p- sulfophenyl)azo)-2-naphthalenesulfonic acid disodium salt] results in decreased expression of RDH16 mRNA (PMID 33819548)
- [Glycochenodeoxycholic Acid co-treated with Deoxycholic Acid co-treated with Chenodeoxycholic Acid co-treated with Glycodeoxycholic Acid co-treated with Glycocholic Acid co-treated with Acetaminophen] results in decreased expression of RDH16 mRNA (PMID 33819548)
- [Glycochenodeoxycholic Acid co-treated with Deoxycholic Acid co-treated with Chenodeoxycholic Acid co-treated with Glycodeoxycholic Acid co-treated with Glycocholic Acid co-treated with Cyclosporine] results in decreased expression of RDH16 mRNA (PMID 33819548)
- [Glycochenodeoxycholic Acid co-treated with Deoxycholic Acid co-treated with Chenodeoxycholic Acid co-treated with Glycodeoxycholic Acid co-treated with Glycocholic Acid co-treated with nefazodone] results in decreased expression of RDH16 mRNA (PMID 33819548)
- [Glycochenodeoxycholic Acid co-treated with Deoxycholic Acid co-treated with Chenodeoxycholic Acid co-treated with Glycodeoxycholic Acid co-treated with Glycocholic Acid co-treated with Tartrazine] results in decreased expression of RDH16 mRNA (PMID 33819548)
- [Glycochenodeoxycholic Acid co-treated with Deoxycholic Acid co-treated with Chenodeoxycholic Acid co-treated with Glycodeoxycholic Acid co-treated with Glycocholic Acid co-treated with Acetaminophen] results in decreased expression of REEP5 mRNA (PMID 33819548)
- [Glycochenodeoxycholic Acid co-treated with Deoxycholic Acid co-treated with Chenodeoxycholic Acid co-treated with Glycodeoxycholic Acid co-treated with Glycocholic Acid co-treated with Atazanavir Sulfate] results in decreased expression of REEP5 mRNA (PMID 33819548)
- [Glycochenodeoxycholic Acid co-treated with Deoxycholic Acid co-treated with Chenodeoxycholic Acid co-treated with Glycodeoxycholic Acid co-treated with Glycocholic Acid co-treated with Cyclosporine] results in decreased expression of REEP5 mRNA (PMID 33819548)
- [Glycochenodeoxycholic Acid co-treated with Deoxycholic Acid co-treated with Chenodeoxycholic Acid co-treated with Glycodeoxycholic Acid co-treated with Glycocholic Acid co-treated with nefazodone] results in decreased expression of REEP5 mRNA (PMID 33819548)
- benzyloxycarbonyl-isoleucyl-glutamyl(O-tert-butyl)-alanyl-leucinal inhibits the reaction [Deoxycholic Acid results in increased localization of RELA protein] (PMID 17644113)
- benzyloxycarbonylleucyl-leucyl-leucine aldehyde inhibits the reaction [Deoxycholic Acid results in increased localization of RELA protein] (PMID 17644113)
- lactacystin inhibits the reaction [Deoxycholic Acid results in increased localization of RELA protein] (PMID 17644113)
- RELA protein results in decreased susceptibility to Deoxycholic Acid (PMID 12507930)
- [Atazanavir Sulfate co-treated with Glycochenodeoxycholic Acid co-treated with Deoxycholic Acid co-treated with Chenodeoxycholic Acid co-treated with Glycodeoxycholic Acid co-treated with Glycocholic Acid] results in increased expression of RIPK1 mRNA (PMID 32152650)
- [Cyclosporine co-treated with Glycochenodeoxycholic Acid co-treated with Deoxycholic Acid co-treated with Chenodeoxycholic Acid co-treated with Glycodeoxycholic Acid co-treated with Glycocholic Acid] results in increased expression of RIPK1 mRNA (PMID 32152650)
- [nefazodone co-treated with Glycochenodeoxycholic Acid co-treated with Deoxycholic Acid co-treated with Chenodeoxycholic Acid co-treated with Glycodeoxycholic Acid co-treated with Glycocholic Acid] results in increased expression of RIPK1 mRNA (PMID 32152650)
- [Cyclosporine co-treated with Glycochenodeoxycholic Acid co-treated with Deoxycholic Acid co-treated with Chenodeoxycholic Acid co-treated with Glycodeoxycholic Acid co-treated with Glycocholic Acid] results in increased expression of RRAS2 mRNA (PMID 32152650)
- [nefazodone co-treated with Glycochenodeoxycholic Acid co-treated with Deoxycholic Acid co-treated with Chenodeoxycholic Acid co-treated with Glycodeoxycholic Acid co-treated with Glycocholic Acid] results in increased expression of RRAS2 mRNA (PMID 32152650)
- [6-hydroxy-5-((p- sulfophenyl)azo)-2-naphthalenesulfonic acid disodium salt co-treated with Glycochenodeoxycholic Acid co-treated with Deoxycholic Acid co-treated with Chenodeoxycholic Acid co-treated with Glycodeoxycholic Acid co-treated with Glycocholic Acid] results in decreased expression of RRM2 mRNA (PMID 34589561)
- [Triclosan co-treated with Glycochenodeoxycholic Acid co-treated with Deoxycholic Acid co-treated with Chenodeoxycholic Acid co-treated with Glycodeoxycholic Acid co-treated with Glycocholic Acid] results in increased expression of RSAD2 mRNA (PMID 34589561)
- [6-hydroxy-5-((p- sulfophenyl)azo)-2-naphthalenesulfonic acid disodium salt co-treated with Glycochenodeoxycholic Acid co-treated with Deoxycholic Acid co-treated with Chenodeoxycholic Acid co-treated with Glycodeoxycholic Acid co-treated with Glycocholic Acid] results in increased expression of RTP3 mRNA (PMID 34589561)
- [Glycochenodeoxycholic Acid co-treated with Deoxycholic Acid co-treated with Chenodeoxycholic Acid co-treated with Glycodeoxycholic Acid co-treated with Glycocholic Acid] results in increased expression of RTP3 mRNA (PMID 34589561)
- [Cyclosporine co-treated with Glycochenodeoxycholic Acid co-treated with Deoxycholic Acid co-treated with Chenodeoxycholic Acid co-treated with Glycodeoxycholic Acid co-treated with Glycocholic Acid] results in decreased expression of SCARB1 mRNA (PMID 32152650)
- [nefazodone co-treated with Glycochenodeoxycholic Acid co-treated with Deoxycholic Acid co-treated with Chenodeoxycholic Acid co-treated with Glycodeoxycholic Acid co-treated with Glycocholic Acid] results in decreased expression of SCARB1 mRNA (PMID 32152650)
- [Glycochenodeoxycholic Acid co-treated with Deoxycholic Acid co-treated with Chenodeoxycholic Acid co-treated with Glycodeoxycholic Acid co-treated with Glycocholic Acid co-treated with Acetaminophen] results in decreased expression of SCD mRNA (PMID 33819548)
- [Glycochenodeoxycholic Acid co-treated with Deoxycholic Acid co-treated with Chenodeoxycholic Acid co-treated with Glycodeoxycholic Acid co-treated with Glycocholic Acid co-treated with Cyclosporine] results in decreased expression of SCD mRNA (PMID 33819548)
- [Glycochenodeoxycholic Acid co-treated with Deoxycholic Acid co-treated with Chenodeoxycholic Acid co-treated with Glycodeoxycholic Acid co-treated with Glycocholic Acid co-treated with nefazodone] results in decreased expression of SCD mRNA (PMID 33819548)
- [Glycochenodeoxycholic Acid co-treated with Deoxycholic Acid co-treated with Chenodeoxycholic Acid co-treated with Glycodeoxycholic Acid co-treated with Glycocholic Acid co-treated with Acetaminophen] results in decreased expression of SCP2 mRNA (PMID 33819548)
- [Glycochenodeoxycholic Acid co-treated with Deoxycholic Acid co-treated with Chenodeoxycholic Acid co-treated with Glycodeoxycholic Acid co-treated with Glycocholic Acid co-treated with Atazanavir Sulfate] results in decreased expression of SCP2 mRNA (PMID 33819548)
- [Glycochenodeoxycholic Acid co-treated with Deoxycholic Acid co-treated with Chenodeoxycholic Acid co-treated with Glycodeoxycholic Acid co-treated with Glycocholic Acid co-treated with Cyclosporine] results in decreased expression of SCP2 mRNA (PMID 33819548)
- [Glycochenodeoxycholic Acid co-treated with Deoxycholic Acid co-treated with Chenodeoxycholic Acid co-treated with Glycodeoxycholic Acid co-treated with Glycocholic Acid co-treated with nefazodone] results in decreased expression of SCP2 mRNA (PMID 33819548)
- [Glycochenodeoxycholic Acid co-treated with Deoxycholic Acid co-treated with Chenodeoxycholic Acid co-treated with Glycodeoxycholic Acid co-treated with Glycocholic Acid co-treated with Acetaminophen] results in increased expression of SDC2 mRNA (PMID 33819548)
- [Glycochenodeoxycholic Acid co-treated with Deoxycholic Acid co-treated with Chenodeoxycholic Acid co-treated with Glycodeoxycholic Acid co-treated with Glycocholic Acid co-treated with Atazanavir Sulfate] results in decreased expression of SDC2 mRNA (PMID 33819548)
- [Glycochenodeoxycholic Acid co-treated with Deoxycholic Acid co-treated with Chenodeoxycholic Acid co-treated with Glycodeoxycholic Acid co-treated with Glycocholic Acid co-treated with Cyclosporine] results in decreased expression of SDC2 mRNA (PMID 33819548)
- [Glycochenodeoxycholic Acid co-treated with Deoxycholic Acid co-treated with Chenodeoxycholic Acid co-treated with Glycodeoxycholic Acid co-treated with Glycocholic Acid co-treated with nefazodone] results in decreased expression of SDC2 mRNA (PMID 33819548)
- [Acetaminophen co-treated with Glycochenodeoxycholic Acid co-treated with Deoxycholic Acid co-treated with Chenodeoxycholic Acid co-treated with Glycodeoxycholic Acid co-treated with Glycocholic Acid] results in decreased expression of SERPINA7 mRNA (PMID 34589561)
- [Tartrazine co-treated with Glycochenodeoxycholic Acid co-treated with Deoxycholic Acid co-treated with Chenodeoxycholic Acid co-treated with Glycodeoxycholic Acid co-treated with Glycocholic Acid] results in decreased expression of SERPINA7 mRNA (PMID 34589561)
- SERPINB5 protein results in decreased susceptibility to Deoxycholic Acid (PMID 12507930)
- [Atazanavir Sulfate co-treated with Glycochenodeoxycholic Acid co-treated with Deoxycholic Acid co-treated with Chenodeoxycholic Acid co-treated with Glycodeoxycholic Acid co-treated with Glycocholic Acid] results in increased expression of SERPINE1 mRNA (PMID 32152650)
- [Cyclosporine co-treated with Glycochenodeoxycholic Acid co-treated with Deoxycholic Acid co-treated with Chenodeoxycholic Acid co-treated with Glycodeoxycholic Acid co-treated with Glycocholic Acid] results in increased expression of SERPINE1 mRNA (PMID 32152650)
- [Glycochenodeoxycholic Acid co-treated with Deoxycholic Acid co-treated with Chenodeoxycholic Acid co-treated with Glycodeoxycholic Acid co-treated with Glycocholic Acid co-treated with 6-hydroxy-5-((p- sulfophenyl)azo)-2-naphthalenesulfonic acid disodium salt] results in increased expression of SERPINE1 mRNA (PMID 33819548)
- [Glycochenodeoxycholic Acid co-treated with Deoxycholic Acid co-treated with Chenodeoxycholic Acid co-treated with Glycodeoxycholic Acid co-treated with Glycocholic Acid co-treated with Acetaminophen] results in increased expression of SERPINE1 mRNA (PMID 33819548)
- [Glycochenodeoxycholic Acid co-treated with Deoxycholic Acid co-treated with Chenodeoxycholic Acid co-treated with Glycodeoxycholic Acid co-treated with Glycocholic Acid co-treated with Tartrazine] results in increased expression of SERPINE1 mRNA (PMID 33819548)
- [Glycochenodeoxycholic Acid co-treated with Deoxycholic Acid co-treated with Chenodeoxycholic Acid co-treated with Glycodeoxycholic Acid co-treated with Glycocholic Acid co-treated with Triclosan] results in increased expression of SERPINE1 mRNA (PMID 33819548)
- [nefazodone co-treated with Glycochenodeoxycholic Acid co-treated with Deoxycholic Acid co-treated with Chenodeoxycholic Acid co-treated with Glycodeoxycholic Acid co-treated with Glycocholic Acid] results in increased expression of SERPINE1 mRNA (PMID 32152650)
- [Tartrazine co-treated with Glycochenodeoxycholic Acid co-treated with Deoxycholic Acid co-treated with Chenodeoxycholic Acid co-treated with Glycodeoxycholic Acid co-treated with Glycocholic Acid] results in increased expression of SERPINE2 mRNA (PMID 34589561)
- [Atazanavir Sulfate co-treated with Glycochenodeoxycholic Acid co-treated with Deoxycholic Acid co-treated with Chenodeoxycholic Acid co-treated with Glycodeoxycholic Acid co-treated with Glycocholic Acid] results in increased expression of SH3GLB1 mRNA (PMID 32152650)
- [Cyclosporine co-treated with Glycochenodeoxycholic Acid co-treated with Deoxycholic Acid co-treated with Chenodeoxycholic Acid co-treated with Glycodeoxycholic Acid co-treated with Glycocholic Acid] results in increased expression of SH3GLB1 mRNA (PMID 32152650)
- [nefazodone co-treated with Glycochenodeoxycholic Acid co-treated with Deoxycholic Acid co-treated with Chenodeoxycholic Acid co-treated with Glycodeoxycholic Acid co-treated with Glycocholic Acid] results in increased expression of SH3GLB1 mRNA (PMID 32152650)
- [Acetaminophen co-treated with Glycochenodeoxycholic Acid co-treated with Deoxycholic Acid co-treated with Chenodeoxycholic Acid co-treated with Glycodeoxycholic Acid co-treated with Glycocholic Acid] results in increased expression of SHISA2 mRNA (PMID 34589561)
- [Atazanavir Sulfate co-treated with Glycochenodeoxycholic Acid co-treated with Deoxycholic Acid co-treated with Chenodeoxycholic Acid co-treated with Glycodeoxycholic Acid co-treated with Glycocholic Acid] results in decreased expression of SLC10A1 mRNA (PMID 32152650)
- [Cyclosporine co-treated with Glycochenodeoxycholic Acid co-treated with Deoxycholic Acid co-treated with Chenodeoxycholic Acid co-treated with Glycodeoxycholic Acid co-treated with Glycocholic Acid] results in decreased expression of SLC10A1 mRNA (PMID 32152650)
- [Glycochenodeoxycholic Acid co-treated with Chenodeoxycholic Acid co-treated with Deoxycholic Acid co-treated with Glycodeoxycholic Acid co-treated with Glycocholic Acid] results in decreased expression of SLC10A1 mRNA (PMID 32152650)
- [Glycochenodeoxycholic Acid co-treated with Deoxycholic Acid co-treated with Chenodeoxycholic Acid co-treated with Glycodeoxycholic Acid co-treated with Glycocholic Acid co-treated with 6-hydroxy-5-((p- sulfophenyl)azo)-2-naphthalenesulfonic acid disodium salt] results in decreased expression of SLC10A1 mRNA (PMID 33819548)
- [Glycochenodeoxycholic Acid co-treated with Deoxycholic Acid co-treated with Chenodeoxycholic Acid co-treated with Glycodeoxycholic Acid co-treated with Glycocholic Acid co-treated with Acetaminophen] results in decreased expression of SLC10A1 mRNA (PMID 33819548)
- [Glycochenodeoxycholic Acid co-treated with Deoxycholic Acid co-treated with Chenodeoxycholic Acid co-treated with Glycodeoxycholic Acid co-treated with Glycocholic Acid co-treated with Tartrazine] results in decreased expression of SLC10A1 mRNA (PMID 33819548)
- [Glycochenodeoxycholic Acid co-treated with Deoxycholic Acid co-treated with Chenodeoxycholic Acid co-treated with Glycodeoxycholic Acid co-treated with Glycocholic Acid co-treated with Triclosan] results in decreased expression of SLC10A1 mRNA (PMID 33819548)
- [Glycochenodeoxycholic Acid co-treated with Deoxycholic Acid co-treated with Chenodeoxycholic Acid co-treated with Glycodeoxycholic Acid co-treated with Glycocholic Acid] results in decreased expression of SLC10A1 mRNA (PMID 33819548)
- [nefazodone co-treated with Glycochenodeoxycholic Acid co-treated with Deoxycholic Acid co-treated with Chenodeoxycholic Acid co-treated with Glycodeoxycholic Acid co-treated with Glycocholic Acid] results in decreased expression of SLC10A1 mRNA (PMID 32152650)
- SLC10A1 protein results in increased uptake of Deoxycholic Acid (PMID 34079822)
- Sodium deficiency inhibits the reaction [SLC10A1 protein results in increased uptake of Deoxycholic Acid] (PMID 34079822)
- SLC10A2 protein results in increased uptake of Deoxycholic Acid (PMID 34079822)
- Sodium deficiency inhibits the reaction [SLC10A2 protein results in increased uptake of Deoxycholic Acid] (PMID 34079822)
- [Glycochenodeoxycholic Acid co-treated with Deoxycholic Acid co-treated with Chenodeoxycholic Acid co-treated with Glycodeoxycholic Acid co-treated with Glycocholic Acid co-treated with Acetaminophen] results in decreased expression of SLC10A7 mRNA (PMID 33819548)
- [Glycochenodeoxycholic Acid co-treated with Deoxycholic Acid co-treated with Chenodeoxycholic Acid co-treated with Glycodeoxycholic Acid co-treated with Glycocholic Acid co-treated with Cyclosporine] results in increased expression of SLC10A7 mRNA (PMID 33819548)
- [Glycochenodeoxycholic Acid co-treated with Deoxycholic Acid co-treated with Chenodeoxycholic Acid co-treated with Glycodeoxycholic Acid co-treated with Glycocholic Acid co-treated with nefazodone] results in increased expression of SLC10A7 mRNA (PMID 33819548)
- [Glycochenodeoxycholic Acid co-treated with Deoxycholic Acid co-treated with Chenodeoxycholic Acid co-treated with Glycodeoxycholic Acid co-treated with Glycocholic Acid co-treated with Acetaminophen] results in increased expression of SLC12A2 mRNA (PMID 33819548)
- [Glycochenodeoxycholic Acid co-treated with Deoxycholic Acid co-treated with Chenodeoxycholic Acid co-treated with Glycodeoxycholic Acid co-treated with Glycocholic Acid co-treated with Cyclosporine] results in decreased expression of SLC12A2 mRNA (PMID 33819548)
